3-Methylsalicylate
KEGG compound C14088

Properties
  Formula: C8H8O3
  Exact mass: 152.0473
  Mol weight: 152.15

Reactions
  3-Methylsalicylaldehyde + NAD+ + H2O <=> 3-Methylsalicylate + NADH + H+ (R06914, EC 1.2.1.-)
  3-Methylsalicylate + Oxygen + NADH + H+ <=> 2,3-Dihydroxytoluene + NAD+ + CO2 + H2O (R06915, EC 1.14.13.1)

Pathways
  Naphthalene degradation (map00626)
  Microbial metabolism in diverse environments (map01120)
  Degradation of aromatic compounds (map01220)

Cross-references
  CAS: 45848-87-1
  PubChem: 854324
  KNApSAcK: C00044054
  NIKKAJI: J2.787.855E
